A human gene variant entry

Variations
  mutations; OmimVar: 138492

Networks
  Neuroactive ligand signaling (nt06544)

Diseases
  Hyperekplexia (H00769)

The variant described above: GLRB mutation
KEGG variant 2743v1, Homo sapiens
Type: Loss of function
Gene: GLRB  glycine receptor subunit beta isoform A precursor

References
  Rees MI et al. Hyperekplexia associated with compound heterozygote mutations in the beta-subunit of the human inhibitory glycine receptor (GLRB). Hum Mol Genet 11:853-60 (2002) PMID:11929858
